# Cnp (2',3'-cyclic nucleotide 3' phosphodiesterase)

Organism: Rattus norvegicus
Source: PhosphoSitePlus regulatory sites

Modified sites with a known effect (3):
- K150 acetylation: QVVLVEPkTAWRLDC | function: enzymatic activity, inhibited; protein conformation | PMID 34330062
- K196 acetylation: FGWFLTKkSSETLRK | function: enzymatic activity, inhibited; protein conformation | PMID 34330062
- K385 acetylation: RWMLSLAkKMEVKAI | domain CNPase | function: enzymatic activity, inhibited; protein conformation | PMID 34330062

Protein type: Cell development/differentiation; EC 3.1.4.37; Phosphodiesterase
UniProt: P13233
